mitochondrial fatty acid biosynthesis (Dmel)
GO-CAM causal activity model. Organism: Drosophila melanogaster.

Activities:
1. acetyl-CoA carboxylase activity, enabled by Acc [sequence similarity: GO_REF:0000024]
   acetyl-CoA(4-) => malonyl-CoA(5-) [GO_REF:0000024]
   occurs in: mitochondrion [GO_REF:0000024]
   part of: fatty acid biosynthetic process [PMID 41309601]
2. [acyl-carrier-protein] S-malonyltransferase activity, enabled by beg [sequence similarity: GO_REF:0000024]
   malonyl-CoA(5-) + ND-ACP + O-(pantetheine-4'-phosphoryl)serine(1-) residue => O-(S-malonylpantetheine-4'-phosphoryl)serine(2-) residue [GO_REF:0000024, GO_REF:0000036]
   occurs in: mitochondrion [GO_REF:0000024]
   part of: fatty acid biosynthetic process [GO_REF:0000024]
3. 3-oxoacyl-[acyl-carrier-protein] synthase activity, enabled by CG12170 [sequence similarity: GO_REF:0000024]
   O-(S-malonylpantetheine-4'-phosphoryl)serine(2-) residue + O-(S-2,3-saturated acylpantetheine-4'-phosphoryl)serine(1-) residue => O-(S-3-oxoacylpantetheine-4'-phosphoryl)-L-serine(1-) residue [GO_REF:0000024]
   occurs in: mitochondrion [GO_REF:0000024]
   part of: fatty acid biosynthetic process [GO_REF:0000024]
4. 3-oxoacyl-[acyl-carrier-protein] reductase (NADPH) activity, enabled by CG3603 [sequence similarity: GO_REF:0000024]
   O-(S-3-oxoacylpantetheine-4'-phosphoryl)-L-serine(1-) residue => O-[S-(3R)-3-hydroxyacylpantetheine-4'-phosphoryl]serine(1-) residue [GO_REF:0000024]
   occurs in: mitochondrial matrix [GO_REF:0000024]
   part of: fatty acid biosynthetic process [GO_REF:0000024]
5. (3R)-hydroxyacyl-[acyl-carrier-protein] dehydratase activity, enabled by protein [sequence similarity: GO_REF:0000024]
   O-[S-(3R)-3-hydroxyacylpantetheine-4'-phosphoryl]serine(1-) residue => O-[S-(2E)-2-enoylpantetheine-4'-phosphoryl]-L-serine(1-) residue [GO_REF:0000024]
   occurs in: mitochondrion [GO_REF:0000036]
   part of: fatty acid biosynthetic process [GO_REF:0000036]
6. enoyl-[acyl-carrier-protein] reductase (NADPH) activity, enabled by Mecr [sequence similarity: GO_REF:0000024]
   O-[S-(2E)-2-enoylpantetheine-4'-phosphoryl]-L-serine(1-) residue => O-(S-2,3-saturated acylpantetheine-4'-phosphoryl)serine(1-) residue [GO_REF:0000024]
   occurs in: mitochondrion [PMID 37653044]
   part of: fatty acid biosynthetic process [PMID 37653044]

Gene products: Acc, CG12170, CG3603, Mecr, ND-ACP, beg